Organism: Karelsulcia muelleri (strain GWSS) (Sulcia muelleri)

Sub-pathway: (S)-tetrahydrodipicolinate from L-aspartate
Step 3 of 4: 4-hydroxy-tetrahydrodipicolinate synthase, gene dapA (SMGWSS_174), UniProt A8Z624, EC 4.3.3.7
  L-aspartate 4-semialdehyde + pyruvate = (2S,4S)-4-hydroxy-2,3,4,5-tetrahydrodipicolinate + H2O + H(+) [RHEA:34171]
  Location: Cytoplasm
  Evidence for the pathway: by sequence model

Pathway: L-lysine biosynthesis via DAP pathway (amino-acid biosynthesis) in Karelsulcia muelleri (strain GWSS) (Sulcia muelleri).
